Escherichia_coli_MG1655_HMOs (BioModels MODEL2405300001): Synthesis and degradation of ketone bodies
Organism: Escherichia coli
2 reactions and 3 genes.
The model assigns no subsystems; reactions are grouped by the KEGG pathway of their KEGG reaction, so a group may be only a fragment of its pathway.

- 2 Acetyl-CoA <-> Acetoacetyl-CoA + Coenzyme A in the cytosol. Acetyl-CoA C-acetyltransferase (EC 2.3.1.9), encoded by NP_416728.1 or NP_416844.1 or YP_026272.1.
- Acetoacetyl-CoA + Coenzyme A -> 2 Acetyl-CoA in the cytosol. 3-ketoacyl-CoA thiolase (EC 2.3.1.9), encoded by NP_416844.1 or YP_026272.1.

Genes: NP_416728.1, NP_416844.1, YP_026272.1